Organism: Homo sapiens
Source: CORUM
Cell line: HEK 293 cells
Purification: anti bait coimmunoprecipitation
Reference: PMID 17403676

Subunits (3):
- EGFR (epidermal growth factor receptor): Epidermal growth factor receptor
- RIN1 (Ras and Rab interactor 1): Ras and Rab interactor 1
- STAM2 (signal transducing adaptor molecule 2): Signal transducing adapter molecule 2

Complex: RIN1-STAM2-EGFR complex, EGF stimulated
It seems that Rin1 plays dual roles, one facilitating cytoskeletal-dependent cellular movement and a second facilitating vesicle trafficking and receptor degradation.
Functions: endosome; protein targeting; intracellular protein transport; endocytosis; epidermal growth factor receptor signaling pathway; protein transport
